Organism: Streptococcus pneumoniae (strain CGSP14)

Member: tRNA (guanine-N(7)-)-methyltransferase, gene trmB (SPCG_0514), UniProt B2IMD9, EC 2.1.1.33
  guanosine(46) in tRNA + S-adenosyl-L-methionine = N(7)-methylguanosine(46) in tRNA + S-adenosyl-L-homocysteine [RHEA:42708]
  Evidence for the pathway: by sequence model

Pathway: N(7)-methylguanine-tRNA biosynthesis (trna modification) in Streptococcus pneumoniae (strain CGSP14).
